EDA2R (Homo sapiens): relations recorded in Comparative Toxicogenomics Database
Pathway Commons computed the links between genes from records about chemicals. Many just mean that two genes share a chemical or a treatment in the cited papers.

EDA2R is affected by 4,4'-sulfonyldiphenol [PMID 31601247]; Arsenic [PMID 24675094]; CGP 52608 [PMID 28238834]; N(alpha)-methyl-L-tryptophan [PMID 31054353]; Securinine [PMID 32662633]; aflatoxin B1 [PMID 19770486, 21632981, 27153756, 30157460, 33354967]; benzo[a]pyrene [PMID 19770486, 21569818, 21964900, 22610609, 27901495, 30453624 and 2 more]; cadmium atom [PMID 24376830, 35301059]; cisplatin [PMID 21151649, 25596134]; cyclophosphamide [PMID 21527772]; cyclosporin A [PMID 20106945]; disodium selenite [PMID 24383545]; doxorubicin [PMID 25529476]; fulvestrant [PMID 31601247]; leflunomide [PMID 28988120]; methyl methanesulfonate [PMID 21527772]; quercetin [PMID 21632981]; sodium arsenite [PMID 29301061]; sunitinib [PMID 31533062]; urethane [PMID 28818685]; valproic acid [PMID 29154799].
EDA2R is in a complex with RORA.